Organism: Rattus norvegicus
Source: CORUM 5.0

Subunits:
1. Cabp1
2. Cacna1c

Complex: CABP1-CACNA1C complex